isoleucyl-tRNA synthetase (Isoleucyl-tRNA synthetase, ileS, UniProt P00956)

Organism: Escherichia coli K-12
EC: 6.1.1.5

Reactions catalysed
L-Isoleucine + Adenosine triphosphate + Hydrogen Ion + tRNA(Ile) => L-Isoleucyl-tRNA(Ile) + Adenosine monophosphate + Pyrophosphate

Reactions it takes part in
Isoleucine--tRNA ligase => isoleucyl-tRNA synthetase

Function
Involved in nucleotide binding. Catalyzes the attachment of isoleucine to tRNA(Ile). As IleRS can inadvertently accommodate and process structurally similar amino acids such as valine, to avoid such errors it has two additional distinct tRNA(Ile)-dependent editing activities. One activity is designated as 'pretransfer' editing and involves the hydrolysis of activated Val-AMP. The other activity is designated 'posttransfer' editing and involves deacylation of mischarged Val-tRNA(Ile).